2,3-dihydroxybenzoate biosynthesis (MetaCyc pathway)

4 reactions in ModelSEED biochemistry, ordered through shared intermediates.

1. (nothing) => Chorismate
  unnamed reaction, rxn45134; EC 5.4.4.2
2. Chorismate <=> Isochorismate
  chorismate hydroxymutase, rxn01258; EC 5.4.4.2, 5.4.99.6; dG'0 0.2 +/- 0.1 kcal/mol (openTECR)
3. H2O + Isochorismate => Pyruvate + 2,3-Dihydroxy-2,3-dihydrobenzoate
  Isochorismate pyruvate-hydrolase, rxn02177; EC 3.3.2.1; dG'0 -10.5 +/- 0.7 kcal/mol (eQuilibrator)
4. NAD + 2,3-Dihydroxy-2,3-dihydrobenzoate => NADH + H+ + 2,3-Dihydroxybenzoate
  2,3-dihydro-2,3-dihydroxybenzoate:NAD+ oxidoreductase, rxn01094; EC 1.3.1.28

Classes: Aromatic Compound Biosynthesis; Siderophore Biosynthesis; Secondary Metabolite Biosynthesis

Contained in: enterobactin biosynthesis; bacillibactin biosynthesis; vibriobactin biosynthesis; superpathway of chorismate metabolism